Category: 2.3.1
Organism: Homo sapiens
Source: Surfaceome, subclasses

Members (3):
ZDHHC11, ZDHHC11B, ZDHHC5